# JUP (junction plakoglobin)

Organism: Homo sapiens
Source: OmniPath curated transcription factor targets

Targets, with the resources that list them (4):
- PPARD (peroxisome proliferator activated receptor delta): KEGG
- RUNX1 (RUNX family transcription factor 1): KEGG
- PML (PML nuclear body scaffold): KEGG
- CCND1 (cyclin D1): KEGG
